Organism: Saccharomyces cerevisiae S288C
Assembly: Heterodimer

Components:
1. SLY1 (Protein SLY1, UniProt P22213), 1 copy
2. SED5 (Integral membrane protein SED5, UniProt Q01590), 1 copy

PDB structures: 1MQS
Evidence: physical interaction evidence used in manual assertion (ECO:0000353); intact:EBI-1034798
References: PMID 12426383, PMID 11994317, PMID 9271199, PMID 38478018

Complex: SED5-SLY1 SNARE chaperone complex
Complex Portal accession: CPX-26729
Also called: SNARE regulatory complex

SNARE regulatory complex which controls vesicle-mediated membrane trafficking between the endoplasmic reticulum (ER) and Golgi apparatus in yeast. SLY1 binds directly to the N-terminal region of SED5, an essential syntaxin, stabilizing it and facilitating the assembly of SNARE complexes that drive membrane fusion. The SLY1 N-lobe is anchored to SED5 on the target organelle while the SlLY1 regulatory loop binds the incoming vesicle’s lipid bilayer This interaction enhances the specificity and efficiency of vesicle docking and fusion, thereby ensuring proper intracellular transport and maintaining cellular organization.

Properties: SM protein SLY1 binds specifically to the N-terminal Habc domain of the syntaxin, SED5. SLY1 protects a region of SED5 immediately N-terminal to the Habc domain, creating a tight interface that remains associated even after partial proteolytic cleavage. This interaction stabilizes SED5 in a conformation competent for SNARE complex assembly, enabling SLY1 to facilitate vesicle docking and fusion at the ER-Golgi interface.

Gene Ontology: positive regulation of SNARE complex assembly (GO:0035543); SNARE binding (GO:0000149); vesicle-mediated transport (GO:0016192)